idrapril
Rattus norvegicus, Comparative Toxicogenomics Database, MeSH C076966

Idrapril results in decreased activity of protein:
- Ace (PMID 1383623)

Effects on cell and tissue processes:
- idrapril inhibits the reaction [AGT results in increased regulation of blood pressure], in Cardiovascular System (PMID 1383623)
